Pathway: biotin biosynthesis
Organism: Mycolicibacterium gilvum (strain PYR-GCK) (Mycobacterium gilvum (strain PYR-GCK))

Class: Cofactor biosynthesis

Member: 8-amino-7-oxononanoate synthase, gene Mflv_3628, UniProt A4T9L3, EC 2.3.1.47
  6-carboxyhexanoyl-[ACP] + L-alanine + H(+) = (8S)-8-amino-7-oxononanoate + holo-[ACP] + CO2 [RHEA:42288]
  Cofactors: pyridoxal 5'-phosphate

Sub-pathway: biotin from 7,8-diaminononanoate
Step 1 of 2: ATP-dependent dethiobiotin synthetase BioD, gene bioD (Mflv_3627), UniProt A4T9L2, EC 6.3.3.3
  (7R,8S)-7,8-diammoniononanoate + CO2 + ATP = (4R,5S)-dethiobiotin + ADP + phosphate + 3 H(+) [RHEA:15805]
  Cofactors: Mg(2+)
  Location: Cytoplasm
  Function: Catalyzes a mechanistically unusual reaction, the ATP-dependent insertion of CO2 between the N7 and N8 nitrogen atoms of 7,8-diaminopelargonic acid (DAPA, also called 7,8-diammoniononanoate) to form a ureido ring.
  Evidence for the pathway: by sequence model
Step 2 of 2: Biotin synthase, gene bioB (Mflv_3624), UniProt A4T9L9, EC 2.8.1.6
  (4R,5S)-dethiobiotin + (sulfur carrier)-SH + 2 reduced [2Fe-2S]-[ferredoxin] + 2 S-adenosyl-L-methionine = (sulfur carrier)-H + biotin + 2 5'-deoxyadenosine + 2 L-methionine + 2 oxidized [2Fe-2S]-[ferredoxin] [RHEA:22060]
  Cofactors: [4Fe-4S] cluster, [2Fe-2S] cluster
  Evidence for the pathway: by sequence model
